Type: synthetic organic

Targets:
- mGlu2 receptor [GRM2] (allosteric modulator, positive; pEC50 7.8; human; PMID 23072213)
- mGlu2 receptor [GRM2] (allosteric modulator, positive; pKi 7.8; human; PMID 23072213)

Ligand: JNJ-42153605